EC 6.2.1.20: long-chain-fatty-acid-[acyl-carrier-protein] ligase (BRENDA) (part 1 of 2)
Reaction: ATP + a long-chain fatty acid + an [acyl-carrier protein] = AMP + diphosphate + a long-chain acyl-[acyl-carrier protein]
Class: Ligases > Forming carbon-sulfur bonds > Acid-thiol ligases
Synonyms: Synthetase, acyl-[acyl carrier protein], Acyl-[acyl carrier protein] synthetase, Acyl-ACP synthetase, Acyl-[acyl-carrier-protein]synthetase, Stearoyl-ACP synthetase, Acyl-acyl carrier protein synthetase, Acyl-CoA synthetase, Acyl-CoA ligase, AcpS, LipA, acyl carrier protein synthase, PfACP, At4g14070, ACSL, AasS, AAS, AAE15, acyl-ACP synthase, CT776, slr1609, AasC, ACP synthase, CTO_0846
MetaCyc pathways: 5-hexynoate biosynthesis; 9-decynoate biosynthesis; alkane biosynthesis I; hectochlorin biosynthesis; heptadecane biosynthesis; mycobactin biosynthesis
BRENDA pathways: lipoate biosynthesis
KEGG pathways: Fatty acid degradation

Protein in Escherichia coli: studied in [Rock 1981, Rock 1979, Cooper 1989, Kuo 1984, Ray 1976, Shanklin 2000]; K-12 mutant lacking both 2-acylglycerophosphoethanolamine acyltransferase and acyl-acyl carrier protein synthetase activity, which are activities of the same protein [Hsu 1991]
Natural substrates and products in Escherichia coli: enzyme may function to reintroduce free fatty acids into the biosynthetic pathway [Rock 1981]; ATP + an acid + [acyl-carrier protein] -> ? (enzyme functions in the incorporation of fatty acids into phospholipid) [Ray 1976]; possibly functions in the activation of free fatty acids into a form that can be transferred into phospholipid [Ray 1976]; physiological role of 2-acylglycerophosphoethanolamine acyltransferase/acyl-acyl carrier protein synthetase in fatty acid uptake and lysophospholipid uptake, and in maintaining membrane phospholipid composition [Hsu 1991]; ATP + an acid + [acyl-carrier protein] -> AMP + diphosphate + acyl-[acyl-carrier protein] (synthesis of activated acyl-carrier protein that is essential as a carrier of acyl-intermediates, donor for activated acyl groups for the synthesis of lipids and lipid derivatives, functions as 2-acylglycerophosphoethanolamine acyltransferase) [Shanklin 2000]
Substrates and products in Escherichia coli: ATP + an acid + [acyl-carrier protein] -> AMP + diphosphate + acyl-[acyl-carrier protein] (the best substrates are saturated fatty acids, C12:0 to C16:0) [Rock 1981]; ATP + palmitic acid + [acyl-carrier protein] -> AMP + diphosphate + palmitoyl-[acyl-carrier protein] [Rock 1981, Rock 1979, Cooper 1989, Kuo 1984, Ray 1976]; ATP + saturated fatty acids + an [acyl-carrier protein] -> ? [Rock 1981]; ATP + unsaturated fatty acids + an [acyl-carrier protein] -> ? [Rock 1981]; ATP + oleic acid + [acyl-carrier protein] -> AMP + diphosphate + oleoyl-[acyl-carrier protein] [Rock 1979, Kuo 1984, Ray 1976]; ATP + an acid + [acyl-carrier protein] -> AMP + diphosphate + acyl-[acyl-carrier protein] (E. coli enzyme is able to acylate acyl-carrier protein from spinach, soybean, avocado, corn, and several other plants) [Kuo 1984]; ATP + lauric acid + [acyl-carrier protein] -> AMP + diphosphate + lauroyl-[acyl-carrier protein] [Kuo 1984, Ray 1976]; ATP + stearic acid + [acyl-carrier protein] -> AMP + diphosphate + stearoyl-[acyl-carrier protein] [Kuo 1984, Ray 1976]; ATP + cis-vaccenic acid + [acyl-carrier protein] -> AMP + diphosphate + cis-vaccenoyl-[acyl-carrier protein] [Ray 1976]; ATP + decanoic acid + [acyl-carrier protein] -> AMP + diphosphate + decanoyl-[acyl-carrier protein] [Ray 1976]; ATP + linoleic acid + [acyl-carrier protein] -> AMP + diphosphate + linoleoyl-[acyl-carrier protein] [Ray 1976]; ATP + myristic acid + [acyl-carrier protein] -> AMP + diphosphate + myristoyl-[acyl-carrier protein] [Ray 1976]; ATP + octanoic acid + [acyl-carrier protein] -> AMP + diphosphate + octanoyl-[acyl-carrier protein] [Ray 1976]; ATP + palmitoleic acid + [acyl-carrier protein] -> AMP + diphosphate + palmitoleoyl-[acyl-carrier protein] [Ray 1976]; ATP + an acid + [acyl-carrier protein] -> AMP + diphosphate + acyl-[acyl-carrier protein] (fatty acids with chain lengths between 8 and 18 carbons serve as substrates) [Shanklin 2000]
Metals and ions in Escherichia coli: Mg2+ (required) [Rock 1981, Rock 1979, Shanklin 2000]; Salt (requirement for high concentrations of salt, with the exception of Mg2+, the requirement for ion is nonspecific. Chaotrophic salts are effective at lower concentrations than less chaotrophic salts) [Rock 1981, Rock 1979]; lithium ion (0.4 M, required) [Cooper 1989]; Ca2+ (requires high concentrations of both Ca2+ and Mg2+) [Ray 1976]; Mg2+ (requires high concentrations of both Ca2+ and Mg2+) [Ray 1976]
Activators (+) in Escherichia coli: no evidence for a phospholipid requirement [Rock 1979]; Triton X-100 (stimulates) [Ray 1976]
KM in Escherichia coli: 0.005-0.015 mM for saturated fatty acids (C12:0 to C16:0) [Rock 1981]; 0.03-0.16 mM for unsaturated fatty acids (fatty acids with shorter chain length than 12) [Rock 1981]; 0.005 mM for acyl-carrier protein [Rock 1979]; 0.0053 mM for palmitic acid [Rock 1979]; 0.03 mM for oleic acid [Rock 1979]; 0.3 mM for ATP [Rock 1979]; 0.016 mM for acyl-carrier protein [Cooper 1989]; 0.0035 mM for E. coli acyl-carrier protein [Kuo 1984]; 0.004 mM for spinach acyl-carrier protein [Kuo 1984]; 0.013 mM for stearic acid [Ray 1976]; 0.015 mM for myristic acid (palmitic acid) [Ray 1976]; 0.02 mM for palmitoleic acid (cis-vaccenic acid, oleic acid, linoleic acid) [Ray 1976]; 0.025 mM for lauric acid [Ray 1976]; 0.1 mM for Decanoic acid [Ray 1976]; 0.166 mM for octanoic acid [Ray 1976]
Specific activity in Escherichia coli: 0.028 µmol/min/mg [Cooper 1989]; 0.022 µmol/min/mg (transfected Escherichia coli BL21(DE3) with lactose as inducer and palmitic acid as substrate) [Shanklin 2000]; 0.071 µmol/min/mg (transfected Escherichia coli C41(DE3) with IPTG as inducer and palmitic acid as substrate) [Shanklin 2000]; 1.32 µmol/min/mg (purified enzyme from Escherichia coli C41(DE3) with palmitic acid as substrate) [Shanklin 2000]
Localisation in Escherichia coli: inner membrane [Rock 1981, Rock 1979, Cooper 1989]; membrane [Rock 1981, Rock 1979, Cooper 1989]; soluble [Ray 1976]; membrane (inner membrane) [Shanklin 2000]
Subunits in Escherichia coli: x * 27000, SDS-PAGE [Cooper 1989]
Molecular weight in Escherichia coli: 27000 Da (x * 27000, SDS-PAGE) [Cooper 1989]; 80600 Da [Shanklin 2000]
pH optimum in Escherichia coli: 7.5-8.5 [Ray 1976]
Thermal stability in Escherichia coli: 55 °C (half-life: 2 min, in presence of ATP the half-life increases to above 32 min) [Rock 1979]
Stability in Escherichia coli: ATP protects against heat inactivation at 55°C [Rock 1979]; Mg2+ is not required for ATP to protect the enzyme from heat denaturation [Rock 1979]; salts destabilize the enzyme, which results in increased heat lability [Rock 1979]
Cloning in Escherichia coli: expressed in Escherichia coli BL21(DE3) and C41(DE3) [Shanklin 2000]
Purification in Escherichia coli: a single enzyme protein catalyzes two activities: 2-acylglycerophosphoethanolamine acyltransferase activity and acyl-[acyl-carrier protein] synthetase activity [Cooper 1989]; recombinant proteins using His-tag [Shanklin 2000]
Application in Escherichia coli: synthesis (the enzyme is a useful tool for the synthesis of native acyl-[acyl-carrier-protein] for use in examining other lipid biosynthetic enzymes in E. coli) [Rock 1981]

Protein in Vibrio harveyi: studied in [Fice 1993, Shen 1992, Flaman 2001, Gong 2003, Gong 2007, Jiang 2010]; aasS (Q00IB3) [Jiang 2006, Ma 2017]
Natural substrates and products in Vibrio harveyi: ATP + an acid + [acyl-carrier protein] -> AMP + diphosphate + acyl-[acyl-carrier protein] (synthesis of activated acyl-carrier protein that is essential as a carrier of acyl-intermediates and donor for activated acyl groups for the synthesis of lipids and lipid derivatives) [Flaman 2001, Gong 2003]; ATP + a long-chain fatty acid + an [acyl-carrier protein] -> AMP + diphosphate + a long-chain acyl-[acyl-carrier protein] [Ma 2017]
Substrates and products in Vibrio harveyi: ATP + myristic acid + [acyl-carrier protein] -> AMP + diphosphate + myristoyl-[acyl-carrier protein] [Fice 1993, Shen 1992]; ATP + palmitoleic acid + [acyl-carrier protein] -> AMP + diphosphate + palmitoleoyl-[acyl-carrier protein] [Fice 1993]; dATP + a fatty acid + [acyl-carrier protein] -> dAMP + diphosphate + fatty acid-[acyl-carrier protein] (25% of the activity relative to ATP) [Fice 1993]; ATP + decanoic acid + [acyl-carrier protein] -> AMP + diphosphate + decanoyl-[acyl-carrier protein] [Shen 1992]; ATP + hexanoic acid + [acyl-carrier protein] -> AMP + diphosphate + hexanoyl-[acyl-carrier protein] [Shen 1992]; ATP + lauric acid + [acyl-carrier protein] -> AMP + diphosphate + lauroyl-[acyl-carrier protein] [Shen 1992]; ATP + octanoic acid + [acyl-carrier protein] -> AMP + diphosphate + octanoyl-[acyl-carrier protein] [Shen 1992]; ATP + an acid + [acyl-carrier protein] -> AMP + diphosphate + acyl-[acyl-carrier protein] (mutations in acyl-carrier protein F50A, I54L and I54V increases Km-values, minor effects with mutations at positions V12G, Y71A and A59G) [Flaman 2001]; ATP + an acid + [acyl-carrier protein] -> AMP + diphosphate + acyl-[acyl-carrier protein] (mutations E41D, E41K, A45G, A45C, A45W and V43I in acyl-carrier protein have only minor effects on activity) [Gong 2003]; ATP + an acid + [acyl-carrier protein] -> AMP + diphosphate + acyl-[acyl-carrier protein] [Jiang 2006]; ATP + octanoate + [acyl-carrier protein] -> AMP + diphosphate + octanoyl-[acyl-carrier protein] (acyl-carrier protein from Eschrichia coli is a good substrate, whilst octanoylation of the Lactococcus lactis acyl-carrier protein is very weak and that of the bovine mitochondrial acyl-carrier protein only barely detectable) [Jiang 2006]; ATP + tetradecanoate + [acyl-carrier protein] -> AMP + diphosphate + tetradecanoyl-[acyl-carrier protein] [Jiang 2006]; ATP + octanoate + [AcpP1] -> AMP + diphosphate + octanoyl-[AcpP1] (recombinant holo-AcpP1 from Pseudomonas aeruginosa) [Ma 2017]; ATP + octanoate + [AcpP2] -> AMP + diphosphate + octanoyl-[AcpP2] (recombinant holo-AcpP2 from Pseudomonas aeruginosa) [Ma 2017]; ATP + octanoate + [AcpP3] -> AMP + diphosphate + octanoyl-[AcpP3] (recombinant holo-AcpP3 from Pseudomonas aeruginosa) [Ma 2017]; the enzyme from Vibrio harveyi can acylate holo-forms of the acyl carrier proteins, AcpP1, AcpP2, and AcpP3, from Pseudomonas aeruginosa [Ma 2017]
Cofactors in Vibrio harveyi: ATP [Ma 2017]
Metals and ions in Vibrio harveyi: Mg2+ (required) [Ma 2017]
Activators (+) in Vibrio harveyi: iodoacetamide (stimulates) [Fice 1993]
Inhibitors (-) in Vibrio harveyi: NEM (acyl-carrier protein or ATP protects) [Fice 1993]; Detergents [Shen 1992]; Monovalent salts [Shen 1992]; Triton X-100 [Shen 1992]
KM in Vibrio harveyi: 0.02 mM for palmitoleic acid (E. coli [acyl-carrier protein]) [Fice 1993]; Km values given for several mutant acyl-carrier proteins [Flaman 2001]; 7.9 mM for acyl-carrier protein (pH 7.8, 37°C) [Flaman 2001]
Specific activity in Vibrio harveyi: 4.6 µmol/min/mg [Fice 1993]; 0.00000478 µmol/min/mg (at 37°C for 30 min with 10 mM MgSO4, 10 mM ATP, 0.1 mM [9,10-3H]myristic acid in 100 mM Tris-HCl, pH 7.8, and 5 mM dithiothreitol) [Gong 2007]
Variants in Vibrio harveyi: aasS::kan insertion mutant retains low levels of acyl-acyl carrier protein synthetase [Jiang 2006]; expression of Vibrio harveyi acyl-ACP synthetase AasS in Escherichia coli allows exogenous fatty acids to enter the Escherichia coli fatty acid synthesis pathway. The free fatty acids are incorporated intact and can be elongated or directly incorporated into complex lipids by acyltransferases specific for acyl-ACPs. Expression of AasS strains and supplementation with the appropriate fatty acid restores growth to Escherichia coli mutant strains that lack essential fatty acid synthesis enzymes [Jiang 2010]
Subunits in Vibrio harveyi: x * 62000, SDS-PAGE [Fice 1993]
Molecular weight in Vibrio harveyi: 62000 Da (x * 62000, SDS-PAGE) [Fice 1993]; 80000 Da (gel filtration under reducing conditions) [Fice 1993]; 60400 Da (SDS-PAGE, hexahistidine-tagged) [Jiang 2006]
pH optimum in Vibrio harveyi: 7.8 (assay at) [Ma 2017]
Temperature optimum in Vibrio harveyi: 37 °C (assay at) [Ma 2017]
Stability in Vibrio harveyi: not inactivated by repeated freeze/thaw cycles [Shen 1992]
Storage in Vibrio harveyi: -20°C, 0.002% Triton X-100, 10% glycerol, 50% loss of activity within 1 month [Fice 1993]; -20°C, stable for months in the presence of glycerol [Shen 1992]; -80°C, 20 mM Tris-HCl (pH 7.5), 10% glycerol, 1 mM EDTA, 0.1 mM dithiothreitol and 0.002% Triton X-100, several months, no detectable loss of activity [Jiang 2006]
Cloning in Vibrio harveyi: expressed in Escherichia coli strain BL21(DELTADE3) [Jiang 2006]; gene aasS, recombinant expression of His-tagged enzyme in Escherichia coli [Ma 2017]
Purification in Vibrio harveyi: partial [Shen 1992, Flaman 2001, Gong 2003]; Ni-NTA column chromatography [Jiang 2006]; partial purification by DEAE-Sepharose chromatography and Sephacryl S-300 gel filtration [Gong 2007]; recombinant His-tagged enzyme from Escherichia coli [Ma 2017]
Application in Vibrio harveyi: synthesis (attractive alternative to current chemical and enzymatic methods of acyl-[acyl-carrier protein] preparation and analysis) [Shen 1992]
Names used in Vibrio harveyi: AasS [Jiang 2006, Ma 2017]; Acyl-acyl carrier protein synthetase [Jiang 2006]; AAS [Gong 2007]; AcpS [Gong 2007]; Acyl-ACP synthetase [Gong 2007, Ma 2017]

Protein in Chlamydia trachomatis: aas (O84781) (propagated in HeLa cells; aas (O84781): propagated in human cells) [Yao 2015]; aas (O84781) (in human cells, e.g. HeLa cells) [Soupene 2017]
Natural substrates and products in Chlamydia trachomatis: ATP + a long-chain fatty acid + an [acyl-carrier protein] -> AMP + diphosphate + a long-chain acyl-[acyl-carrier protein] (the enzyme uses host cell fatty acids as substrates) [Yao 2015]; exogenous fatty acids are elongated and incorporated into phospholipids by Escherichia coli-expressing AasC, illustrating its function as an acyl-ACP synthetase in vivo [Yao 2015]; ATP + a long-chain fatty acid + an [acyl-carrier protein] -> AMP + diphosphate + a long-chain acyl-[acyl-carrier protein] [Soupene 2017]
Substrates and products in Chlamydia trachomatis: ATP + oleate + an [acyl-carrier protein] -> AMP + diphosphate + oleoyl-[acyl-carrier protein] [Yao 2015]; ATP + palmitate + an [acyl-carrier protein] -> AMP + diphosphate + palmitoyl-[acyl-carrier protein] (preferred acyl substrate) [Yao 2015]
Cofactors in Chlamydia trachomatis: ATP [Yao 2015, Soupene 2017]
Metals and ions in Chlamydia trachomatis: Mg2+ (required) [Yao 2015, Soupene 2017]
Inhibitors (-) in Chlamydia trachomatis: rosiglitazone (inhibits the enzyme in vivo in recombinant Escherichia coli) [Soupene 2017]; Triacsin C (inhibits the enzyme in vivo in recombinant Escherichia coli) [Soupene 2017]
Function in Chlamydia trachomatis: evolution (Chlamydia trachomatis encodes for a homologue (CT776, aasC) to the C-terminal acyl-ACP synthetase domain of the bifunctional Escherichia coli Aas. The Escherichia coli aas gene encodes a bifunctional protein with 2-acyl-GPE acyltransferase activity localized in the N-terminal domain and an acyl-ACP synthetase activity in the C-terminal domain. Chlamydia trachomatis encodes adjacent genes that are homologous to the two aas domains. The CT775 gene product is related to the N-terminal Escherichia coli Aas acyltransferase domain (residues 11-149) and contains the acyltransferase catalytic HX4D motif. The CT776 gene product is related to the C-terminal acyl-ACP synthetase domain (residues 256-709) and contains the domain, which corresponds to the binding site for the acyl-adenylate intermediate) [Yao 2015]; physiological function (the CT776 gene encodes an acyl-ACP synthetase (AasC) with a substrate preference for palmitic compared with oleic acid in vitro. Exogenous fatty acids are elongated and incorporated into phospholipids by Escherichia coli-expressing AasC, illustrating its function as an acyl-ACP synthetase in vivo. Possible existence of an AasC-dependent pathway in Chlamydia trachomatis that selectively scavenges host saturated fatty acids to be used for the de novo synthesis of its membrane constituents) [Yao 2015]; malfunction (fatty acid incorporation by Chlamydia-infected cells and Chlamydia AasC activity is inhibited by triacsin C and rosiglitazoneG) [Soupene 2017]; metabolism (phosphatidylserine decarboxylase CT699, lysophospholipid acyltransferase CT775, and acyl-ACP synthase CT776 provide membrane lipid diversity to Chlamydia trachomatis) [Soupene 2017]; physiological function (in infected cells, incorporation of exogenous long-chain fatty acids into membrane glycerophospholipids proceeds by their esterification to acyl-CoA by human long-chain acyl-CoA synthetase (hACSL) enzymes and to acyl-ACP by the bacterial acyl carrier protein (ACP) synthase AasC (CT776)) [Soupene 2017]
Localisation in Chlamydia trachomatis: membrane (AasC is a peripheral membrane protein) [Yao 2015]
pH optimum in Chlamydia trachomatis: 8 (assay at) [Yao 2015]
Temperature optimum in Chlamydia trachomatis: 37 °C (assay at) [Yao 2015]; 30-37 °C (in vivo assay at in recombinant Escherichia coli) [Soupene 2017]
Cloning in Chlamydia trachomatis: gene aasC, recombinant expression of His6-tagged enzyme in Escherichia coli strain BL21(DE3) Rosetta, complementation of Escherichia coli strain LCH66 (aas-1 pldA1 pldB12) [Yao 2015]; gene slr1609, recombinant expression of enzyme AasC in Escherichia coli [Soupene 2017]
Purification in Chlamydia trachomatis: recombinant His6-tagged enzyme from Escherichia coli strain BL21(DE3) Rosetta to over 90% purity, purified AasC catalyzed the ATP-dependent ligation of free fatty acids to ACP [Yao 2015]
Names used in Chlamydia trachomatis: AasC [Yao 2015, Soupene 2017]; Acyl-ACP synthetase [Yao 2015]; Acyl-acyl carrier protein synthetase [Yao 2015]; CT776 [Yao 2015, Soupene 2017]; CTO_0846 (gene name, UniProt) [Yao 2015]; ACP synthase [Soupene 2017]; ACSL [Soupene 2017]; acyl carrier protein synthase [Soupene 2017]; acyl-ACP synthase [Soupene 2017]; slr1609 [Soupene 2017]

Protein in Arabidopsis thaliana: ecotype Columbia [Koo 2005]; AAE15 (Q8W471) [Kaczmarzyk 2016]
Natural substrates and products in Arabidopsis thaliana: ATP + a long-chain fatty acid + an [acyl-carrier protein] -> AMP + diphosphate + a long-chain acyl-[acyl-carrier protein] [Kaczmarzyk 2016]
Substrates and products in Arabidopsis thaliana: ATP + decanoate + an [acyl-carrier protein] -> AMP + diphosphate + long-chain decanoyl-[acyl-carrier protein] [Kaczmarzyk 2016]; ATP + hexadecanoate + an [acyl-carrier protein] -> AMP + diphosphate + hexadecanoyl-[acyl-carrier protein] (low activity) [Kaczmarzyk 2016]; ATP + laurate + an [acyl-carrier protein] -> AMP + diphosphate + lauroyl-[acyl-carrier protein] [Kaczmarzyk 2016]; ATP + myristate + an [acyl-carrier protein] -> AMP + diphosphate + myristoyl-[acyl-carrier protein] [Kaczmarzyk 2016]; ATP + octanoate + an [acyl-carrier protein] -> AMP + diphosphate + octanoyl-[acyl-carrier protein] (low activity) [Kaczmarzyk 2016]; recombinant enzyme AAE15 has acyl-ACP synthetase activity in vitro with specificity for medium chain fatty acids, substrate specificity, overview. Low activity with fatty acids 18:0, 18:1, 18:2, and 18:3 [Kaczmarzyk 2016]
Cofactors in Arabidopsis thaliana: ATP [Kaczmarzyk 2016]
Metals and ions in Arabidopsis thaliana: Mg2+ (required) [Kaczmarzyk 2016]
Specific activity in Arabidopsis thaliana: 0.0000667 µmol/min/mg (purified recombinant enzyme, pH 8.0, 37°C, with substrate decanoate) [Kaczmarzyk 2016]; 0.0001027 µmol/min/mg (purified recombinant enzyme, pH 8.0, 37°C, with substrate laurate) [Kaczmarzyk 2016]; 0.0001572 µmol/min/mg (purified recombinant enzyme, pH 8.0, 37°C, with substrate myristate) [Kaczmarzyk 2016]
Localisation in Arabidopsis thaliana: chloroplast [Koo 2005]; plastid [Koo 2005]; chloroplast (the enzyme has a predicted plastidial targeting peptide) [Kaczmarzyk 2016]
Source tissue in Arabidopsis thaliana: leaf [Koo 2005, Kaczmarzyk 2016]
Variants in Arabidopsis thaliana: generation of a N-terminally truncated enzyme mutant with deleted predicted plastidial targeting signal sequence by removing the sequence encoding a predicted plastidial targeting peptide increases the expression level significantly [Kaczmarzyk 2016]
Subunits in Arabidopsis thaliana: x * 79000, recombinant truncated enzyme lacking the predicted plastidial targeting signal sequence, SDS-PAGE [Kaczmarzyk 2016]
pH optimum in Arabidopsis thaliana: 8 (assay at) [Kaczmarzyk 2016]
Temperature optimum in Arabidopsis thaliana: 37 °C (assay at) [Kaczmarzyk 2016]
Cloning in Arabidopsis thaliana: gene AAE15 or At4g14070, recombinant expression of N-terminally His6-tagged enzyme, full-length or lacking the predicted plastidial targeting signal sequence, in Spodoptera frugiperda Sf9 cells via baculovirus transfection method, recombinant expression of Arabidopsis thaliana AAE15 in an AAS deletion mutant of Synechocystis sp. PCC 6803 resulting in changes in intracellular and extracellular free fatty acids pools in the cyanobacterial DELTAaas strain [Kaczmarzyk 2016]
Purification in Arabidopsis thaliana: recombinant N-terminally His6-tagged enzyme, full-length or lacking the predicted plastidial targeting signal sequence, from Spodoptera frugiperda Sf9 cells by nickel affinity chromatography, gel filtration, and dialysis. Removing the sequence encoding a predicted plastidial targeting peptide increases the expression level significantly, like DELTAaas, DELTAaas:AAE15 secretes large amounts of fatty acids into the culture medium. Expression of AAE15 in the DELTAaas strain does not affect fatty acid profiles and does not have a significant complementation effect [Kaczmarzyk 2016]
Names used in Arabidopsis thaliana: At4g14070 [Koo 2005, Kaczmarzyk 2016]; AAE15 [Kaczmarzyk 2016]; AAS [Kaczmarzyk 2016]; Acyl-ACP synthetase [Kaczmarzyk 2016]; Acyl-acyl carrier protein synthetase [Kaczmarzyk 2016]

Protein in Synechococcus elongatus: Synpcc7942_0918 (Q31PS1) (PCC 7942) [Kaczmarzyk 2010]; studied in [Takatani 2015]
Natural substrates and products in Synechococcus elongatus: ATP + a long-chain fatty acid + an [acyl-carrier protein] -> AMP + diphosphate + a long-chain acyl-[acyl-carrier protein] [Takatani 2015]
Substrates and products in Synechococcus elongatus: ATP + oleic acid + [acyl-carrier protein] -> AMP + diphosphate + oleoyl-[acyl-carrier protein] [Kaczmarzyk 2010]; rather broad substrate specificity, accepting fatty acids with chain length between C12 and C18 [Kaczmarzyk 2010]
Cofactors in Synechococcus elongatus: ATP [Takatani 2015]
Metals and ions in Synechococcus elongatus: Mg2+ (required) [Takatani 2015]
KM in Synechococcus elongatus: 0.01 mM for oleic acid (pH 8.0) [Kaczmarzyk 2010]
kcat in Synechococcus elongatus: 0.016 s-1 for oleic acid (pH 8.0) [Kaczmarzyk 2010]
Function in Synechococcus elongatus: physiological function (knockout mutant strains show two phenotypes characterized by the inability to utilize exogenous fatty acids and by the secretion of endogenous fatty acids into the culture medium. The detected free fatty acids are released from membrane lipids. The data suggest a considerable turnover of lipid molecules and a role for Aas activity in recycling the released fatty acids) [Kaczmarzyk 2010]; malfunction (unlike wild-type cells, the aas-deficient cells of a mutant Synechococcus elongatus strain PCC 7942 cannot increase their growth rate as the light intensity is increased from 50 to 400 mmol photons m/s, and the high-light-grown mutant cells accumulate free fatty acids and the lysolipids derived from all the four major classes of membrane lipids, revealing high-light-induced lipid deacylation. The high-light-grown mutant cells show much lower photosystem PSII activity and Chl contents as compared with the wild-type cells or low-light-grown mutant cells. The loss of Aas accelerates photodamage of PSII but does not affect the repair process of PSII, indicating that PSII is destabilized in the mutant. Effects of high light and Aas deficiency on oligomerization state of photosystems. Phenotype, detailed overview) [Takatani 2015]; physiological function (remodeling of membrane lipids is activated by high-intensity light and that the recycling of free fatty acids is essential for acclimation to highlight conditions involving the enzyme. Aas is essential for acclimation of the cyanobacterium to high-light conditions) [Takatani 2015]
Variants in Synechococcus elongatus: generation of an Aas-deficient mutant dAS1 of Synechococcus elongatus strain PCC 7942 by deleting an internal 667 bp from the gene aas coding region, phenotype, overview [Takatani 2015]
Cloning in Synechococcus elongatus: gene aas [Takatani 2015]
Application in Synechococcus elongatus: biofuel production (the enzyme might be useful for biofuel production using cyanobacteria) [Takatani 2015]
Names used in Synechococcus elongatus: AAS [Takatani 2015]; Acyl-acyl carrier protein synthetase [Takatani 2015]

Protein in Rhodotorula glutinis: studied in [Gangar 2001]
Natural substrates and products in Rhodotorula glutinis: ATP + an acid + [acyl-carrier protein] -> AMP + diphosphate + acyl-[acyl-carrier protein] (synthesis of activated acyl-carrier protein that is essential as a carrier of acyl-intermediates and donor for activated acyl groups for the synthesis of lipids and lipid derivatives) [Gangar 2001]
Substrates and products in Rhodotorula glutinis: ATP + an acid + [acyl-carrier protein] -> AMP + diphosphate + acyl-[acyl-carrier protein] [Gangar 2001]; ATP + linoleic acid + [acyl-carrier protein] -> AMP + diphosphate + linoleoyl-[acyl-carrier protein] (most effective subtrate) [Gangar 2001]; ATP + oleic acid + [acyl-carrier protein] -> AMP + diphosphate + oleoyl-[acyl-carrier protein] [Gangar 2001]; ATP + palmitic acid + [acyl-carrier protein] -> AMP + diphosphate + palmitoyl-[acyl-carrier protein] [Gangar 2001]; ATP + stearic acid + [acyl-carrier protein] -> AMP + diphosphate + stearoyl-[acyl-carrier protein] [Gangar 2001]; no activity with GTP, CTP or UTP [Gangar 2001]
KM in Rhodotorula glutinis: 0.023 mM for linoleic acid (pH 8.0, 30°C) [Gangar 2001]; 0.025 mM for oleic acid (pH 8.0, 30°C) [Gangar 2001]; 0.03 mM for stearic acid (pH 8.0, 30°C) [Gangar 2001]; 0.043 mM for palmitic acid (pH 8.0, 30°C) [Gangar 2001]; 2.5 mM for ATP (pH 8.0, 30°C) [Gangar 2001]
Localisation in Rhodotorula glutinis: cytosol [Gangar 2001]
Subunits in Rhodotorula glutinis: monomer (1 * 35000, molecular weight of native protein and subunits by native and SDS-PAGE) [Gangar 2001]
Molecular weight in Rhodotorula glutinis: 35000 Da (SDS-PAGE and native PAGE) [Gangar 2001]

References:
[Rock 1981] Rock, C.O.; Cronan, J.E. Acyl-acyl carrier protein synthetase from Escherichia coli (1981), Methods Enzymol., 71, 163-168.
[Rock 1979] Rock, C.O.; Cronan, J.E. Solubilization, purification, and salt activation of acyl-acyl carrier protein synthetase from Escherichia coli (1979), J. Biol. Chem., 254, 7116-7122.
[Cooper 1989] Cooper, C.L.; Li Hsu; Jackowski, S.; Rock, C.O. 2-Acylglycerolphosphoethanolamine acyltransferase/acyl-acyl carrier protein synthetase is a membrane-associated acyl carrier binding protein (1989), J. Biol. Chem., 264, 7384-7389.
[Kuo 1984] Kuo, T.M.; Ohlrogge, J.B. Acylation of plant carrier proteins by acyl-acyl carrier protein synthetase from Escherichia coli (1984), Arch. Biochem. Biophys., 230, 110-116.
[Ray 1976] Ray, T.K.; Cronan, J.E. Activation of long chain fatty acids with acyl carrier protein: demonstration of a new enzyme, acyl-acyl carrier protein synthetase, in Escherichia coli (1976), Proc. Natl. Acad. Sci. USA, 73, 4374-4378.
[Fice 1993] Fice, D.; Shen, Z.; Byers, D.M. Purification and characterization of fatty acyl-acyl carrier protein synthetase from Vibrio harveyi (1993), J. Bacteriol., 175, 1865-1870.
[Shen 1992] Shen, Z.; Fice, D.; Byers, D.M. Preparation of fatty-acylated derivatives of acyl carrier protein using Vibrio harveyi acyl-ACP synthetase (1992), Anal. Biochem., 204, 34-39.
[Hsu 1991] Hsu, L.; Jackowski, S.; Rock, C.O. Isolation and characterization of Escherichia coli K-12 mutants lacking both 2-acylglycerophosphoethanolamine acyltransferase and acyl-acyl carrier protein synthetase activity (1991), J. Biol. Chem., 266, 13783-13788.
[Flaman 2001] Flaman, A.S.; Chen, J.M.; Van Iderstine, S.C.; Byers, D.M. Site-directed mutagenesis of acyl carrier protein (ACP) reveals amino acid residues involved in ACP structure and acyl-ACP synthetase activity (2001), J. Biol. Chem., 276, 35934-35939.
[Gong 2003] Gong, H.; Byers, D.M. Glutamate-41 of Vibrio harveyi acyl carrier protein is essential for fatty acid synthase but not acyl-ACP synthetase activity (2003), Biochem. Biophys. Res. Commun., 302, 35-40.
[Gangar 2001] Gangar, A.; Karande, A.A.; Rajasekharan, R. Purification and characterization of acyl-acyl carrier protein synthetase from oleaginous yeast and its role in triacylglycerol biosynthesis (2001), Biochem. J., 360, 471-479.
[Shanklin 2000] Shanklin, J. Overexpression and purification of the Escherichia coli inner membrane enzyme acyl-acyl carrier protein synthase in an active form (2000), Protein Expr. Purif., 18, 355-360.
[Koo 2005] Koo, A.J.; Fulda, M.; Browse, J.; Ohlrogge, J.B. Identification of a plastid acyl-acyl carrier protein synthetase in Arabidopsis and its role in the activation and elongation of exogenous fatty acids (2005), Plant J., 44, 620-632.
[Jiang 2006] Jiang, Y.; Chan, C.H.; Cronan, J.E. The soluble acyl-acyl carrier protein synthetase of Vibrio harveyi B392 is a member of the medium chain acyl-CoA synthetase family (2006), Biochemistry, 45, 10008-10019.
[Gong 2007] Gong, H.; Murphy, A.; McMaster, C.R.; Byers, D.M. Neutralization of acidic residues in helix II stabilizes the folded conformation of acyl carrier protein and variably alters its function with different enzymes (2007), J. Biol. Chem., 282, 4494-4503.
[Jiang 2010] Jiang, Y.; Morgan-Kiss, R.M.; Campbell, J.W.; Chan, C.H.; Cronan, J.E. Expression of Vibrio harveyi acyl-ACP synthetase allows efficient entry of exogenous fatty acids into the Escherichia coli fatty acid and lipid A synthetic pathways (2010), Biochemistry, 49, 718-726.
[Kaczmarzyk 2010] Kaczmarzyk, D.; Fulda, M. Fatty acid activation in cyanobacteria mediated by acyl-acyl carrier protein synthetase enables fatty acid recycling (2010), Plant Physiol., 152, 1598-1610.
[Kaczmarzyk 2016] Kaczmarzyk, D.; Hudson, E.P.; Fulda, M. Arabidopsis acyl-acyl carrier protein synthetase AAE15 with medium chain fatty acid specificity is functional in cyanobacteria (2016), AMB Express, 6, doi: 10.1186/s13568-016-0178-z .
[Ma 2017] Ma, J.C.; Wu, Y.Q.; Cao, D.; Zhang, W.B.; Wang, H.H. Only acyl carrier protein 1 (AcpP1) functions in Pseudomonas aeruginosa fatty acid synthesis (2017), Front. Microbiol., 8, 2186 .
[Yao 2015] Yao, J.; Dodson, V.J.; Frank, M.W.; Rock, C.O. Chlamydia trachomatis scavenges host fatty acids for phospholipid synthesis via an acyl-acyl carrier protein synthetase (2015), J. Biol. Chem., 290, 22163-22173 .
[Takatani 2015] Takatani, N.; Use, K.; Kato, A.; Ikeda, K.; Kojima, K.; Aichi, M.; Maeda, S.; Omata, T. Essential role of acyl-ACP synthetase in acclimation of the cyanobacterium Synechococcus elongatus strain PCC 7942 to high-light conditions (2015), Plant Cell Physiol., 56, 1608-1615 .
[Soupene 2017] Soupene, E.; Kuypers, F.A. Phosphatidylserine decarboxylase CT699, lysophospholipid acyltransferase CT775, and acyl-ACP synthase CT776 provide membrane lipid diversity to Chlamydia trachomatis (2017), Sci. Rep., 7, 15767 .